Cp
Organism: Mus musculus
Protein name: Ceruloplasmin

Receptors in cell-cell communication lists:
1. Slc40a1 (Ferroportin): listed by Baccin 2020, Cain 2020, CellTalkDB, LIANA mouse consensus, OmniPath ligrecextra, Skelly 2018; secreted ligand; curators' verdict: incorrect; PMID 24921009